shamixanthone biosynthetic gene cluster (FunBGCs FBGC00252)

Organism: Aspergillus nidulans FGSC A4
Core enzymes: PT (DMATS)

Genes, in cluster order
- xptC (ANIA_07998; CBF73676.1): glucose-methanol-choline family oxidoreductase XptC
- ANIA_07999 (CBF73678.1): short-chain dehydrogenase/reductase ANIA_07999
- xptB: DMATS-type prenyltransferase XptB

References: PMID 21351751, doi:10.1021/ja1096682